Characterised fungal biosynthetic genes: soppiline C (FunBGCs)

Organism: Penicillium soppi Okera-1

Genes, in cluster order
- pspC (511 aa, +): cytochrome P450 monooxygenase PspC

References: PMID 31086874